Ortholog: spire
KEGG ortholog K02098
Symbol: SPIR

[Pathways]
- Dorso-ventral axis formation (map04320)

[Genes in model organisms]
- Homo sapiens (human): SPIRE1, SPIRE2
- Mus musculus (house mouse): Spire2, Spire1
- Drosophila melanogaster (fruit fly): spir
- Rattus norvegicus (rat): Spire1, Spire2
- Danio rerio (zebrafish): spire1b, spire2, spire1a, zgc:114123

[References]
- Otto IM et al. The p150-Spir protein provides a link between c-Jun N-terminal kinase function and actin reorganization. Curr Biol 10:345-8 (2000) doi:10.1016/s0960-9822(00)00388-2
